Organism: Homo sapiens
Source: CollecTRI2
Regulator class: candidate transcription cofactor
Content: signed links from curated resources and from text mining of abstracts (ExTRI2); counts in brackets are statements of an increase or a decrease

Activated targets (81):
- ACAN (aggrecan): ExTRI2; PMID 18832797
- ACTA1 (actin alpha 1, skeletal muscle): ExTRI2; PMID 25015075
- ACTA2 (actin alpha 2, smooth muscle): ExTRI2 (2 up, 1 down); PMID 36614087, 28941022, 33081058
- ACVRL1 (activin A receptor like type 1): ExTRI2 (2 up, 1 down); PMID 20060813, 25312062, 16155196, 29580923, 26245826
- ADGRL2 (adhesion G protein-coupled receptor L2): ExTRI2; PMID 17250821
- AKT1 (AKT serine/threonine kinase 1): ExTRI2 (2 up, 0 down); PMID 33894400, 23349951
- BARD1 (BRCA1 associated RING domain 1): ExTRI2; PMID 23147994
- BCL2 (BCL2 apoptosis regulator): ExTRI2; PMID 16158917
- BCL2A1 (BCL2 related protein A1): ExTRI2; PMID 31254933
- BCL2L1 (BCL2 like 1): ExTRI2; PMID 20060813
- BECN1 (beclin 1): ExTRI2; PMID 25931117
- BGN (biglycan): ExTRI2; PMID 37534349
- BMP2 (bone morphogenetic protein 2): GOA; PMID 19703439
- BMP4 (bone morphogenetic protein 4): ExTRI2; PMID 32316263
- BMP7 (bone morphogenetic protein 7): ExTRI2; PMID 18508541
- BMPR2 (bone morphogenetic protein receptor type 2): ExTRI2; PMID 23967299, 26167679
- CCL20 (C-C motif chemokine ligand 20): ExTRI2; PMID 30592496
- CCN2 (cellular communication network factor 2): ExTRI2 (5 up, 4 down); PMID 15319534, 12124870, 25909848, 21769684, 36614087, 21344387, 20473999, 33081058
- CDH2 (cadherin 2): ExTRI2; PMID 34541637
- CDKN1A (cyclin dependent kinase inhibitor 1A): ExTRI2; PMID 23376845
- CXCL12 (C-X-C motif chemokine ligand 12): ExTRI2; PMID 23018639
- CYBB (cytochrome b-245 beta chain): ExTRI2; PMID 25114380
- DPP4 (dipeptidyl peptidase 4): ExTRI2; PMID 32954380
- EDN1 (endothelin 1): ExTRI2 (2 up, 0 down); PMID 21344387, 25942402
- EFNB2 (ephrin B2): ExTRI2; PMID 12941632
- EGR1 (early growth response 1): ExTRI2; PMID 19074480
- FABP4 (fatty acid binding protein 4): ExTRI2 (2 up, 0 down); PMID 37279064
- FGR (FGR proto-oncogene, Src family tyrosine kinase): ExTRI2; PMID 19570416
- GLI2 (GLI family zinc finger 2): ExTRI2; PMID 37534349
- H2AX (H2A.X variant histone): ExTRI2; PMID 23147994
- HMOX1 (heme oxygenase 1): ExTRI2; PMID 37250105
- ICAM1 (intercellular adhesion molecule 1): ExTRI2 (3 up, 0 down); PMID 27765042, 19626134
- ID1 (inhibitor of DNA binding 1): ExTRI2 (4 up, 0 down); PMID 15923183, 19918795, 34940528, 20060813
- ID2 (inhibitor of DNA binding 2): ExTRI2; PMID 23437087
- ID4 (inhibitor of DNA binding 4): ExTRI2 (2 up, 0 down); PMID 24949082
- IL1B (interleukin 1 beta): ExTRI2; PMID 23022174
- IL33 (interleukin 33): ExTRI2; PMID 30592496
- IL6 (interleukin 6): ExTRI2; PMID 23022174
- INHA (inhibin subunit alpha): ExTRI2; PMID 33819300
- JDP2 (Jun dimerization protein 2): ExTRI2; PMID 27713415
- KDR (kinase insert domain receptor): ExTRI2 (3 up, 1 down); PMID 14747750, 23255220, 33894400
- LMO2 (LIM domain only 2): ExTRI2; PMID 21602526
- MAPK1 (mitogen-activated protein kinase 1): ExTRI2; PMID 33894400
- MMP19 (matrix metallopeptidase 19): ExTRI2; PMID 18223685
- MMP2 (matrix metallopeptidase 2): ExTRI2; PMID 34541637
- MMP9 (matrix metallopeptidase 9): ExTRI2 (2 up, 1 down); PMID 34541637, 23306322, 37250105
- MPO (myeloperoxidase): ExTRI2; PMID 25114380
- NBN (nibrin): ExTRI2; PMID 23147994
- NFE2L2 (NFE2 like bZIP transcription factor 2): ExTRI2; PMID 37250105
- NKX2-5 (NK2 homeobox 5): ExTRI2; PMID 37742057
- NOS3 (nitric oxide synthase 3): ExTRI2 (15 up, 3 down); PMID 17058229, 26084222, 14734648, 24633496, 19795348, 15718503, 32470058, 16840721 and 8 more
- NOTCH1 (notch receptor 1): ExTRI2; PMID 23306322
- NQO1 (NAD(P)H quinone dehydrogenase 1): ExTRI2; PMID 37250105
- NTHL1 (nth like DNA glycosylase 1): ExTRI2; PMID 23147994
- PDCD1 (programmed cell death 1): ExTRI2; PMID 32332012
- PRG4 (proteoglycan 4): ExTRI2 (2 up, 0 down); PMID 37534349
- RBM38 (RNA binding motif protein 38): ExTRI2; PMID 36045587
- RHOA (ras homolog family member A): ExTRI2; PMID 17250821
- RUNX1 (RUNX family transcription factor 1): ExTRI2; PMID 22728030
- RUNX2 (RUNX family transcription factor 2): ExTRI2; PMID 17250821
- SIRT1 (sirtuin 1): ExTRI2; PMID 23147994
- SMAD1 (SMAD family member 1): ExTRI2 (3 up, 1 down); PMID 22221748, 17496924, 15923183, 20981476
- SMAD2 (SMAD family member 2): ExTRI2 (4 up, 1 down); PMID 22221748, 17058229, 26484060, 25931117
- SMAD6 (SMAD family member 6): ExTRI2; PMID 15923183
- SMAD7 (SMAD family member 7): ExTRI2; PMID 15923183
- SMAD9 (SMAD family member 9): ExTRI2; PMID 29393426
- SNAI1 (snail family transcriptional repressor 1): GOA
- SNAI2 (snail family transcriptional repressor 2): ExTRI2; PMID 17250821
- SOX5 (SRY-box transcription factor 5): ExTRI2; PMID 37534349
- SOX9 (SRY-box transcription factor 9): ExTRI2; PMID 37534349
- TAL1 (TAL bHLH transcription factor 1, erythroid differentiation factor): ExTRI2; PMID 21602526
- TBR1 (T-box brain transcription factor 1): ExTRI2; PMID 14747750
- TEK (TEK receptor tyrosine kinase): ExTRI2; PMID 22099023
- TGFB1 (transforming growth factor beta 1): ExTRI2 (5 up, 3 down); PMID 30806029, 20473999, 16158917, 23894375, 11395379, 15907823, 23209720, 27614169 and 2 more
- TGFBR1 (transforming growth factor beta receptor 1): ExTRI2 (2 up, 1 down); PMID 20060813, 23894375, 15923183, 29580923
- TGFBR2 (transforming growth factor beta receptor 2): ExTRI2; PMID 29393426, 29580923
- TRPC4 (transient receptor potential cation channel subfamily C member 4): ExTRI2; PMID 27614169
- TRPC6 (transient receptor potential cation channel subfamily C member 6): ExTRI2 (4 up, 0 down); PMID 4310354, 27614169, 25015075
- VEGFA (vascular endothelial growth factor A): ExTRI2 (6 up, 7 down); PMID 35409247, 23397382, 32241545, 31254933, 23418351, 20848471, 24510304, 17108712 and 3 more
- VIM (vimentin): ExTRI2; PMID 34541637
- VWF (von Willebrand factor): ExTRI2; PMID 22099023

Repressed targets (36):
- FN1 (fibronectin 1): ExTRI2 (1 up, 6 down); PMID 9348229, 28941022, 15319534, 29488175, 10535303, 8655583
- CTSK (cathepsin K): ExTRI2; PMID 37250105
- SMAD3 (SMAD family member 3): ExTRI2; PMID 20833252
- COL18A1 (collagen type XVIII alpha 1 chain): ExTRI2; PMID 29499713
- CD34 (CD34 molecule): GOA
- GATA2 (GATA binding protein 2): ExTRI2 (1 up, 1 down); PMID 22728030, 21602526
- FOS (Fos proto-oncogene, AP-1 transcription factor subunit): ExTRI2 (0 up, 2 down); PMID 20884686, 37250105
- VEGFB (vascular endothelial growth factor B): ExTRI2; PMID 34602076
- CXCL3 (C-X-C motif chemokine ligand 3): ExTRI2; PMID 25114380
- CDH1 (cadherin 1): ExTRI2; PMID 34541637
- GDF2 (growth differentiation factor 2): ExTRI2; PMID 29487140
- GATA1 (GATA binding protein 1): ExTRI2 (1 up, 1 down); PMID 22728030
- CSF3 (colony stimulating factor 3): ExTRI2 (0 up, 2 down); PMID 24510304
- NR2F2 (nuclear receptor subfamily 2 group F member 2): ExTRI2 (1 up, 1 down); PMID 19705428
- LUM (lumican): ExTRI2 (0 up, 3 down); PMID 14996436
- KRT17 (keratin 17): ExTRI2; PMID 23765132
- MMP1 (matrix metallopeptidase 1): ExTRI2 (1 up, 1 down); PMID 15539634, 18223685
- PTGS1 (prostaglandin-endoperoxide synthase 1): ExTRI2; PMID 16840721
- SOD1 (superoxide dismutase 1): ExTRI2; PMID 32954380
- TP53 (tumor protein p53): ExTRI2; PMID 16158917
- VCAM1 (vascular cell adhesion molecule 1): ExTRI2; PMID 17108712
- AREG (amphiregulin): ExTRI2; PMID 24510304
- THBS1 (thrombospondin 1): ExTRI2 (1 up, 1 down); PMID 25114380, 24061911
- SELE (selectin E): ExTRI2; PMID 29145462
- TNF (tumor necrosis factor): ExTRI2; PMID 34445542
- NFATC1 (nuclear factor of activated T cells 1): ExTRI2; PMID 37250105
- SERPINE1 (serpin family E member 1): ExTRI2 (3 up, 3 down); PMID 36614087, 10535303, 18223685, 9830054, 10187774, 33081058
- CCL2 (C-C motif chemokine ligand 2): ExTRI2; PMID 32241545, 25909848
- SSR4 (signal sequence receptor subunit 4): ExTRI2; PMID 37250105
- HRAS (HRas proto-oncogene, GTPase): ExTRI2; PMID 20884686
- CDH5 (cadherin 5): ExTRI2 (1 up, 1 down); PMID 35806090, 22099023
- PTGS2 (prostaglandin-endoperoxide synthase 2): ExTRI2 (2 up, 4 down); PMID 16840721
- MMP14 (matrix metallopeptidase 14): ExTRI2 (1 up, 1 down); PMID 24077288, 24136919
- CCND1 (cyclin D1): ExTRI2 (0 up, 3 down); PMID 22789855
- PLAU (plasminogen activator, urokinase): ExTRI2; PMID 21914777
- MYC (MYC proto-oncogene, bHLH transcription factor): ExTRI2 (0 up, 3 down); PMID 22789855

Targets with no sign in the literature, given a positive sign by the database's default rules (12):
- ADM (adrenomedullin): ExTRI2; PMID 35336733
- BMPER (BMP binding endothelial regulator): ExTRI2; PMID 31064821
- CDK9 (cyclin dependent kinase 9): ExTRI2; PMID 24267784
- CXCR4 (C-X-C motif chemokine receptor 4): ExTRI2; PMID 23018639
- EPHB2 (EPH receptor B2): ExTRI2; PMID 17540773
- IGFBP4 (insulin like growth factor binding protein 4): ExTRI2; PMID 21444673
- INHBA (inhibin subunit beta A): ExTRI2; PMID 25216259
- MIR370 (microRNA 370): ExTRI2; PMID 37093432
- PAH (phenylalanine hydroxylase): ExTRI2; PMID 29526310
- PPP3CA (protein phosphatase 3 catalytic subunit alpha): ExTRI2; PMID 25909848
- PTPN14 (protein tyrosine phosphatase non-receptor type 14): ExTRI2; PMID 25815003
- TGFBR3 (transforming growth factor beta receptor 3): ExTRI2; PMID 8106553

Regulator: ENG (endoglin)
